Reaction: Imidazolone acetate [side 1] = Imidazolone acetate [side 2]
Mass and charge balanced. Transport between compartments.
Compounds:
- Imidazolone acetate (MNXM1371171; seedM:cpd03055), C5H5N2O3, charge -1, SMILES O=C([O-])CC1=NCNC1=O

The same reaction in each source database:
- ModelSEED: Imidazolone acetate [inside] = Imidazolone acetate [outside]

Names: TR_met244_c_x

Source identifiers: ModelSEED rxn31989
MetaNetX MNXR180078
